HEBP1: pathway-derived functional interactions
Reactome functional interaction network. Organism: Homo sapiens.

- HEBP1 is functionally linked, without direction, to [same complex, shared input] FPR3, GNAI1, GNAI2, GNAI3, GNAT3, GNB1, GNG2.
- HEBP1 is inhibited by (-) [inhibition] GPSM1, GPSM3.